Organism: Wolinella succinogenes (strain ATCC 29543 / DSM 1740 / CCUG 13145 / JCM 31913 / LMG 7466 / NCTC 11488 / FDC 602W) (Vibrio succinogenes)

Sub-pathway: L-histidine from 5-phospho-alpha-D-ribose 1-diphosphate
Step 1 of 9: ATP phosphoribosyltransferase, gene hisG (WS0804), UniProt Q7M9N0, EC 2.4.2.17
  1-(5-phospho-beta-D-ribosyl)-ATP + diphosphate = 5-phospho-alpha-D-ribose 1-diphosphate + ATP [RHEA:18473]
  Location: Cytoplasm
  Evidence for the pathway: by sequence model
Step 1 of 9: ATP phosphoribosyltransferase regulatory subunit, gene hisZ (WS2057), UniProt Q7MQS0
  Location: Cytoplasm
  Function: Required for the first step of histidine biosynthesis. May allow the feedback regulation of ATP phosphoribosyltransferase activity by histidine (By similarity).
Step 2 of 9: Histidine biosynthesis bifunctional protein HisIE, gene hisI (WS0090), UniProt Q7MAQ8, EC 3.5.4.19, 3.6.1.31
  1-(5-phospho-beta-D-ribosyl)-ATP + H2O = 1-(5-phospho-beta-D-ribosyl)-5'-AMP + diphosphate + H(+) [RHEA:22828]
  1-(5-phospho-beta-D-ribosyl)-5'-AMP + H2O = 1-(5-phospho-beta-D-ribosyl)-5-[(5-phospho-beta-D-ribosylamino)methylideneamino]imidazole-4-carboxamide [RHEA:20049]
  Location: Cytoplasm
  Evidence for the pathway: by sequence model
Step 3 of 9: Histidine biosynthesis bifunctional protein HisIE, gene hisI (WS0090), UniProt Q7MAQ8, EC 3.5.4.19, 3.6.1.31
  1-(5-phospho-beta-D-ribosyl)-ATP + H2O = 1-(5-phospho-beta-D-ribosyl)-5'-AMP + diphosphate + H(+) [RHEA:22828]
  1-(5-phospho-beta-D-ribosyl)-5'-AMP + H2O = 1-(5-phospho-beta-D-ribosyl)-5-[(5-phospho-beta-D-ribosylamino)methylideneamino]imidazole-4-carboxamide [RHEA:20049]
  Location: Cytoplasm
  Evidence for the pathway: by sequence model
Step 4 of 9: 1-(5-phosphoribosyl)-5-[(5-phosphoribosylamino)methylideneamino] imidazole-4-carboxamide isomerase, gene hisA (WS0618), UniProt Q7M9W9, EC 5.3.1.16
  1-(5-phospho-beta-D-ribosyl)-5-[(5-phospho-beta-D-ribosylamino)methylideneamino]imidazole-4-carboxamide = 5-[(5-phospho-1-deoxy-D-ribulos-1-ylimino)methylamino]-1-(5-phospho-beta-D-ribosyl)imidazole-4-carboxamide [RHEA:15469]
  Location: Cytoplasm
  Evidence for the pathway: by sequence model
Step 5 of 9: Imidazole glycerol phosphate synthase subunit HisF, gene hisF (WS0064), UniProt Q7MAS1, EC 4.3.2.10
  5-[(5-phospho-1-deoxy-D-ribulos-1-ylimino)methylamino]-1-(5-phospho-beta-D-ribosyl)imidazole-4-carboxamide + L-glutamine = D-erythro-1-(imidazol-4-yl)glycerol 3-phosphate + 5-amino-1-(5-phospho-beta-D-ribosyl)imidazole-4-carboxamide + L-glutamate + H(+) [RHEA:24793]
  Location: Cytoplasm
  Function: IGPS catalyzes the conversion of PRFAR and glutamine to IGP, AICAR and glutamate. The HisF subunit catalyzes the cyclization activity that produces IGP and AICAR from PRFAR using the ammonia provided by the HisH subunit.
  Evidence for the pathway: by sequence model
Step 5 of 9: Imidazole glycerol phosphate synthase subunit HisH, gene hisH (WS0617), UniProt Q7M9X0, EC 4.3.2.10, 3.5.1.2
  5-[(5-phospho-1-deoxy-D-ribulos-1-ylimino)methylamino]-1-(5-phospho-beta-D-ribosyl)imidazole-4-carboxamide + L-glutamine = D-erythro-1-(imidazol-4-yl)glycerol 3-phosphate + 5-amino-1-(5-phospho-beta-D-ribosyl)imidazole-4-carboxamide + L-glutamate + H(+) [RHEA:24793]
  L-glutamine + H2O = L-glutamate + NH4(+) [RHEA:15889]
  Location: Cytoplasm
  Function: IGPS catalyzes the conversion of PRFAR and glutamine to IGP, AICAR and glutamate. The HisH subunit catalyzes the hydrolysis of glutamine to glutamate and ammonia as part of the synthesis of IGP and AICAR. The resulting ammonia molecule is channeled to the active site of HisF.
  Evidence for the pathway: by sequence model
Step 6 of 9: Imidazoleglycerol-phosphate dehydratase, gene hisB (WS2070), UniProt Q7M7V2, EC 4.2.1.19
  D-erythro-1-(imidazol-4-yl)glycerol 3-phosphate = 3-(imidazol-4-yl)-2-oxopropyl phosphate + H2O [RHEA:11040]
  Location: Cytoplasm
  Evidence for the pathway: by sequence model
Step 7 of 9: Histidinol-phosphate aminotransferase, gene hisC (WS2000), UniProt Q7M7Y6, EC 2.6.1.9
  L-histidinol phosphate + 2-oxoglutarate = 3-(imidazol-4-yl)-2-oxopropyl phosphate + L-glutamate [RHEA:23744]
  Cofactors: pyridoxal 5'-phosphate
  Evidence for the pathway: by sequence model
Step 9 of 9: Histidinol dehydrogenase, gene hisD (WS1587), UniProt Q7M8K9, EC 1.1.1.23
  L-histidinol + 2 NAD(+) + H2O = L-histidine + 2 NADH + 3 H(+) [RHEA:20641]
  Cofactors: Zn(2+)
  Evidence for the pathway: by sequence model

Pathway: L-histidine biosynthesis (amino-acid biosynthesis) in Wolinella succinogenes (strain ATCC 29543 / DSM 1740 / CCUG 13145 / JCM 31913 / LMG 7466 / NCTC 11488 / FDC 602W) (Vibrio succinogenes).
